MNXR191860: Dehydroascorbate reductase

Reaction: L-dehydroascorbic acid (MNXM1108062) + NADPH (MNXM738702) = NADP(+) (MNXM5) + L-ascorbate (MNXM727871)
Mass and charge balanced.
Compounds:
- L-dehydroascorbic acid (MNXM1108062; chebi:27956), C6H6O6, charge 0, SMILES O=C1O[C@H]([C@@H](O)CO)C(=O)C1=O
- NADPH (MNXM738702; chebi:57783), C21H26N7O17P3, charge -4, SMILES NC(=O)C1=CN([C@@H]2O[C@H](COP(=O)([O-])OP(=O)([O-])OC[C@H]3O[C@@H](N4C=NC5=C4N=CN=C5N)[C@H](OP(=O)([O-])[O-])[C@@H]3O)[C@@H](O)[C@H]2O)C=CC1
- NADP(+) (MNXM5; chebi:58349), C21H25N7O17P3, charge -3, SMILES NC(=O)C1=CC=C[N+]([C@@H]2O[C@H](COP(=O)([O-])OP(=O)([O-])OC[C@H]3O[C@@H](N4C=NC5=C4N=CN=C5N)[C@H](OP(=O)([O-])[O-])[C@@H]3O)[C@@H](O)[C@H]2O)=C1
- L-ascorbate (MNXM727871; chebi:38290), C6H7O6, charge -1, SMILES O=C1O[C@H]([C@@H](O)CO)C([O-])=C1O

The same reaction in each source database:
- BiGG DASCBR (Dehydroascorbate reductase): Nicotinamide adenine dinucleotide phosphate + L-Ascorbate = H+ + Nicotinamide adenine dinucleotide phosphate - reduced + Dehydroascorbate
- BiGG DASCBR_1 (Dehydroascorbate Reductase): Nicotinamide adenine dinucleotide phosphate + L-Ascorbate = Nicotinamide adenine dinucleotide phosphate - reduced + Dehydroascorbate
- ModelSEED rxn21280 (dehydroascorbate reductase; RXN-10980.c): NADPH + Dehydroascorbate = NADP + L-Ascorbate
- VMH DASCBR: Nicotinamide adenine dinucleotide phosphate - reduced + dehydroascorbide(1-) => Nicotinamide adenine dinucleotide phosphate + L-ascorbate
